Relations of Homo sapiens GPR65 in Comparative Toxicogenomics Database, through Pathway Commons
This database curates links between chemicals and genes. Its gene-to-gene pairs are inferred by rule, often only because both genes are linked to the same chemical, so the cited papers may not show a direct effect.

GPR65 is affected by 2-palmitoylglycerol [PMID 37199045]; 3,3',4,4'-tetrachlorobiphenyl [PMID 20638727]; CGP 52608 [PMID 28238834]; S-(1,2-dichlorovinyl)-L-cysteine [PMID 35811015]; aflatoxin B1 [PMID 27153756]; all-trans-retinoic acid [PMID 33167477]; benzo[a]pyrene [PMID 27901495]; butanal [PMID 26079696]; cadmium atom [PMID 35301059]; carmustine [PMID 15980968]; cisplatin [PMID 27594783]; cobalt dichloride [PMID 20105288]; dioxygen [PMID 28174749]; disodium selenite [PMID 18175754]; lipopolysaccharide [PMID 35811015]; methyl methanesulfonate [PMID 23649840]; nickel atom [PMID 25583101]; ozone [PMID 35430440]; pentanal [PMID 26079696]; sulforaphane [PMID 26833863].
GPR65 is in a complex with RORA.